# Choline metabolism in cancer - Homo sapiens (human)
KEGG pathway hsa05231
Organism: Homo sapiens (human) (Eukaryotes > Animals > Mammals > Primates)
Class: Human Diseases > Cancer: overview

Abnormal choline metabolism is emerging as a metabolic hallmark that is associated with oncogenesis and tumour progression. Following transformation, oncogenic signalling via pathways such as the RAS and PI3K-AKT pathways, and transcription factors associated with oncogenesis such as hypoxia-inducible factor 1 (HIF1) mediate overexpression and activation of choline cycle enzymes, which causes increased levels of choline-containing precursors and breakdown products of membrane phospholipids. These products of choline phospholipid metabolism, such as phosphocholine (PCho), diacylglycerol (DAG) and phosphatidic acid, may function as second messengers that are essential for the mitogenic activity of growth factors, particularly in the activation of the ras-raf-1-MAPK cascade and protein kinase C pathway.

Interactions and regulation
- Key: -> activation, -| inhibition, => induced expression, =| repressed expression, --- binding, -+- dissociation, ..> indirect effect, -/- lost interaction, ... state change.
- EGF group (EGF, PDGFA, PDGFB, PDGFC, PDGFD) -> EGFR/PDGFRA/PDGFRB
- EGFR/PDGFRA/PDGFRB -> GRB2; PIK3CA group (PIK3CA, PIK3CB, PIK3CD, PIK3R1, PIK3R2, PIK3R3)
- GRB2 -> SOS1/SOS2
- SOS1/SOS2 -> HRAS/KRAS/NRAS
- HRAS/KRAS/NRAS -> RAF1; RALGDS
- HRAS/KRAS/NRAS -> PLD1/PLD2; PLCG1 (indirect effect)
- RAF1 -> PLD1/PLD2; CHKA/CHKB (indirect effect)
- RAF1 -> MAP2K1/MAP2K2 (phosphorylation)
- MAP2K1/MAP2K2 -> MAPK1/MAPK3 (phosphorylation)
- MAPK1/MAPK3 -| PCYT1A/PCYT1B (phosphorylation)
- MAPK1/MAPK3 => PLA2G4B group (PLA2G4B, PLA2G4E, PLA2G4F, PLA2G4D, PLA2G4A, PLA2G4C, JMJD7-PLA2G4B)
- RALGDS -> MAPK8/MAPK9/MAPK10
- RALGDS -> PLD1/PLD2; CHKA/CHKB (indirect effect)
- MAPK8/MAPK9/MAPK10 -| PCYT1A/PCYT1B (phosphorylation)
- MAPK8/MAPK9/MAPK10 => PLA2G4B group
- PIK3CA group -> Phosphatidylinositol-3,4,5-trisphosphate
- PIK3CA group -> CHKA/CHKB; PLD1/PLD2 (indirect effect)
- Phosphatidylinositol-3,4,5-trisphosphate -> PDPK1
- PDPK1 -> AKT3/AKT1/AKT2
- AKT3/AKT1/AKT2 -| TSC1/TSC2 (phosphorylation)
- RHEB -> MTOR
- MTOR -> RPS6KB1/RPS6KB2 (phosphorylation)
- MTOR -| EIF4EBP1 (phosphorylation)
- SP1 -> SLC44A3 group (SLC44A3, SLC44A5, SLC44A1, SLC44A2, SLC5A7, SLC22A1, SLC22A3, SLC22A2, SLC22A4, SLC22A5, SLC44A4) (indirect effect)
- HIF1A -> CHKA/CHKB (indirect effect)
- Phosphatidate -> RAF1; MTOR; PIP5K1C/PIP5K1A/PIP5K1B; RAC1/RAC2/RAC3
- RAC1/RAC2/RAC3 -> WASF2/WASF3/WASF1 (indirect effect)
- PIP5K1C/PIP5K1A/PIP5K1B -> WAS/WASL (indirect effect)
- FOS/JUN -> CHKA/CHKB (indirect effect)
- SP1 -> PLD1/PLD2 (indirect effect)
- SP1 -> PCYT1A/PCYT1B (indirect effect)
- Diacylglycerol -> PRKCA/PRKCB/PRKCG

Genes
- AKT3 (10000): AKT serine/threonine kinase 3 [K04456; EC 2.7.11.1]
- PLA2G4B (100137049): phospholipase A2 group IVB [K16342; EC 3.1.1.4]
- WASF2 (10163): WASP family member 2 [K05748]
- LYPLA1 (10434): lysophospholipase 1 [K06128; EC 3.1.1.5]
- WASF3 (10810): WASP family member 3 [K06083]
- P3R3URF-PIK3R3 (110117499): P3R3URF-PIK3R3 readthrough [K02649]
- CHKA (1119): choline kinase alpha [K14156; EC 2.7.1.32, 2.7.1.82]
- CHKB (1120): choline kinase beta [K14156; EC 2.7.1.32, 2.7.1.82]
- PLA2G4E (123745): phospholipase A2 group IVE [K16342; EC 3.1.1.4]
- SLC44A3 (126969): solute carrier family 44 member 3 [K15282]
- DGKK (139189): diacylglycerol kinase kappa [K00901; EC 2.7.1.107]
- DGKA (1606): diacylglycerol kinase alpha [K00901; EC 2.7.1.107]
- DGKB (1607): diacylglycerol kinase beta [K00901; EC 2.7.1.107]
- DGKG (1608): diacylglycerol kinase gamma [K00901; EC 2.7.1.107]
- DGKH (160851): diacylglycerol kinase eta [K00901; EC 2.7.1.107]
- DGKQ (1609): diacylglycerol kinase theta [K00901; EC 2.7.1.107]
- EGF (1950): epidermal growth factor [K04357]
- EGFR (1956): epidermal growth factor receptor [K04361; EC 2.7.10.1]
- EIF4EBP1 (1978): eukaryotic translation initiation factor 4E binding protein 1 [K07205]
- SLC44A5 (204962): solute carrier family 44 member 5 [K15377]
- AKT1 (207): AKT serine/threonine kinase 1 [K04456; EC 2.7.11.1]
- AKT2 (208): AKT serine/threonine kinase 2 [K04456; EC 2.7.11.1]
- PIP5K1C (23396): phosphatidylinositol-4-phosphate 5-kinase type 1 gamma [K00889; EC 2.7.1.68]
- SLC44A1 (23446): solute carrier family 44 member 1 [K06515]
- FOS (2353): Fos proto-oncogene, AP-1 transcription factor subunit [K04379]
- MTOR (2475): mechanistic target of rapamycin kinase [K07203; EC 2.7.11.1]
- PLA2G4F (255189): phospholipase A2 group IVF [K16342; EC 3.1.1.4]
- PLA2G4D (283748): phospholipase A2 group IVD [K16342; EC 3.1.1.4]
- GRB2 (2885): growth factor receptor bound protein 2 [K04364]
- HIF1A (3091): hypoxia inducible factor 1 subunit alpha [K08268]
- HRAS (3265): HRas proto-oncogene, GTPase [K02833]
- JUN (3725): Jun proto-oncogene, AP-1 transcription factor subunit [K04448]
- KRAS (3845): KRAS proto-oncogene, GTPase [K07827]
- NRAS (4893): NRAS proto-oncogene, GTPase [K07828]
- PCYT1A (5130): phosphate cytidylyltransferase 1A, choline [K00968; EC 2.7.7.15]
- PDGFA (5154): platelet derived growth factor subunit A [K04359]
- PDGFB (5155): platelet derived growth factor subunit B [K04359, K17386]
- PDGFRA (5156): platelet derived growth factor receptor alpha [K04363; EC 2.7.10.1]
- PDGFRB (5159): platelet derived growth factor receptor beta [K05089; EC 2.7.10.1]
- PDPK1 (5170): 3-phosphoinositide dependent protein kinase 1 [K06276; EC 2.7.11.1]
- PIK3CA (5290): phosphatidylinositol-4,5-bisphosphate 3-kinase catalytic subunit alpha [K00922; EC 2.7.1.153]
- PIK3CB (5291): phosphatidylinositol-4,5-bisphosphate 3-kinase catalytic subunit beta [K00922; EC 2.7.1.153]
- PIK3CD (5293): phosphatidylinositol-4,5-bisphosphate 3-kinase catalytic subunit delta [K00922; EC 2.7.1.153]
- PIK3R1 (5295): phosphoinositide-3-kinase regulatory subunit 1 [K02649]
- PIK3R2 (5296): phosphoinositide-3-kinase regulatory subunit 2 [K02649]
- PLA2G4A (5321): phospholipase A2 group IVA [K16342; EC 3.1.1.4]
- PLCG1 (5335): phospholipase C gamma 1 [K01116; EC 3.1.4.11]
- PLD1 (5337): phospholipase D1 [K01115; EC 3.1.4.4]
- PLD2 (5338): phospholipase D2 [K01115; EC 3.1.4.4]
- PRKCA (5578): protein kinase C alpha [K02677; EC 2.7.11.13]
- PRKCB (5579): protein kinase C beta [K02677, K19662; EC 2.7.11.13, 2.7.11.13]
- PRKCG (5582): protein kinase C gamma [K02677, K19663; EC 2.7.11.13, 2.7.11.13]
- MAPK1 (5594): mitogen-activated protein kinase 1 [K04371; EC 2.7.11.24]
- MAPK3 (5595): mitogen-activated protein kinase 3 [K04371; EC 2.7.11.24]
- MAPK8 (5599): mitogen-activated protein kinase 8 [K04440; EC 2.7.11.24]
- MAPK9 (5601): mitogen-activated protein kinase 9 [K04440; EC 2.7.11.24]
- MAPK10 (5602): mitogen-activated protein kinase 10 [K04440; EC 2.7.11.24]
- PDGFC (56034): platelet derived growth factor C [K05450]
- MAP2K1 (5604): mitogen-activated protein kinase kinase 1 [K04368; EC 2.7.12.2]
- MAP2K2 (5605): mitogen-activated protein kinase kinase 2 [K04369; EC 2.7.12.2]
- GPCPD1 (56261): glycerophosphocholine phosphodiesterase 1 [K18695; EC 3.1.4.2]
- CHPT1 (56994): choline phosphotransferase 1 [K00994; EC 2.7.8.2]
- SLC44A2 (57153): solute carrier family 44 member 2 (CTL2 blood group) [K15377]
- RAC1 (5879): Rac family small GTPase 1 [K04392]
- RAC2 (5880): Rac family small GTPase 2 [K07860]
- RAC3 (5881): Rac family small GTPase 3 [K07861]
- RAF1 (5894): Raf-1 proto-oncogene, serine/threonine kinase [K04366; EC 2.7.11.1]
- RALGDS (5900): ral guanine nucleotide dissociation stimulator [K08732]
- RHEB (6009): Ras homolog, mTORC1 binding [K07208]
- SLC5A7 (60482): solute carrier family 5 member 7 [K14387]
- RPS6KB1 (6198): ribosomal protein S6 kinase B1 [K04688; EC 2.7.11.1]
- RPS6KB2 (6199): ribosomal protein S6 kinase B2 [K04688; EC 2.7.11.1]
- SLC22A1 (6580): solute carrier family 22 member 1 [K08198]
- SLC22A3 (6581): solute carrier family 22 member 3 [K08200]
- SLC22A2 (6582): solute carrier family 22 member 2 [K08199]
- SLC22A4 (6583): solute carrier family 22 member 4 [K08202]
- SLC22A5 (6584): solute carrier family 22 member 5 [K08202]
- SOS1 (6654): SOS Ras/Rac guanine nucleotide exchange factor 1 [K03099]
- SOS2 (6655): SOS Ras/Rho guanine nucleotide exchange factor 2 [K03099]
- SP1 (6667): Sp1 transcription factor [K04684]
- TSC1 (7248): TSC complex subunit 1 [K07206]
- TSC2 (7249): TSC complex subunit 2 [K07207]
- WAS (7454): WASP actin nucleation promoting factor [K05747]
- PDGFD (80310): platelet derived growth factor D [K05450]
- SLC44A4 (80736): solute carrier family 44 member 4 [K15377]
- PIP5K1A (8394): phosphatidylinositol-4-phosphate 5-kinase type 1 alpha [K00889; EC 2.7.1.68]
- PIP5K1B (8395): phosphatidylinositol-4-phosphate 5-kinase type 1 beta [K00889; EC 2.7.1.68]
- PIK3R3 (8503): phosphoinositide-3-kinase regulatory subunit 3 [K02649]
- DGKZ (8525): diacylglycerol kinase zeta [K00901; EC 2.7.1.107]
- DGKE (8526): diacylglycerol kinase epsilon [K00901; EC 2.7.1.107]
- DGKD (8527): diacylglycerol kinase delta [K00901; EC 2.7.1.107]
- PLA2G4C (8605): phospholipase A2 group IVC [K16342; EC 3.1.1.4]
- PLPP1 (8611): phospholipid phosphatase 1 [K01080; EC 3.1.3.4, 3.1.3.113, 3.1.3.114, 3.1.3.115]
- PLPP2 (8612): phospholipid phosphatase 2 [K01080; EC 3.1.3.4, 3.1.3.113, 3.1.3.114, 3.1.3.115]
- PLPP3 (8613): phospholipid phosphatase 3 [K01080; EC 3.1.3.4, 3.1.3.113, 3.1.3.114, 3.1.3.115]
- JMJD7-PLA2G4B (8681): JMJD7-PLA2G4B readthrough [K16342; EC 3.1.1.4]
- WASF1 (8936): WASP family member 1 [K05753]
- DGKI (9162): diacylglycerol kinase iota [K00901; EC 2.7.1.107]
- PCYT1B (9468): phosphate cytidylyltransferase 1B, choline [K00968; EC 2.7.7.15]

Compounds on the reference map, across all species
sn-Glycerol 3-phosphate; Choline; Phosphatidylcholine; Fatty acid; Diacylglycerol; CDP-choline; Phosphatidate; Choline phosphate; sn-Glycero-3-phosphocholine; 1-Acyl-sn-glycero-3-phosphocholine; Phosphatidylinositol-3,4,5-trisphosphate

Related pathways
- Glycerophospholipid metabolism; MAPK signaling pathway; mTOR signaling pathway; PI3K-Akt signaling pathway; Regulation of actin cytoskeleton

References
- Glunde K et al. Choline metabolism in malignant transformation. Nat Rev Cancer 11:835-48 (2011) doi:10.1038/nrc3162
- Beloueche-Babari M et al. Metabolic assessment of the action of targeted cancer therapeutics using magnetic resonance spectroscopy. Br J Cancer 102:1-7 (2010) doi:10.1038/sj.bjc.6605457
- Abalsamo L et al. Inhibition of phosphatidylcholine-specific phospholipase C results in loss of mesenchymal traits in metastatic breast cancer cells. Breast Cancer Res 14:R50 (2012) doi:10.1186/bcr3151
- Foster DA. Phosphatidic acid signaling to mTOR: signals for the survival of human cancer cells. Biochim Biophys Acta 1791:949-55 (2009) doi:10.1016/j.bbalip.2009.02.009
- Beloueche-Babari M et al. Identification of magnetic resonance detectable metabolic changes associated with inhibition of phosphoinositide 3-kinase signaling in human breast cancer cells. Mol Cancer Ther 5:187-96 (2006) doi:10.1158/1535-7163.MCT-03-0220
- Ridgway ND. The role of phosphatidylcholine and choline metabolites to cell proliferation and survival. Crit Rev Biochem Mol Biol 48:20-38 (2013) doi:10.3109/10409238.2012.735643
- Awwad HM et al. The role of choline in prostate cancer. Clin Biochem 45:1548-53 (2012) doi:10.1016/j.clinbiochem.2012.08.012
- Iorio E et al. Alterations of choline phospholipid metabolism in ovarian tumor progression. Cancer Res 65:9369-76 (2005) doi:10.1158/0008-5472.CAN-05-1146
- Ackerstaff E et al. Choline phospholipid metabolism: a target in cancer cells? J Cell Biochem 90:525-33 (2003) doi:10.1002/jcb.10659
- Park JB et al. Phospholipase signalling networks in cancer. Nat Rev Cancer 12:782-92 (2012) doi:10.1038/nrc3379
- Yalcin A et al. Selective inhibition of choline kinase simultaneously attenuates MAPK and PI3K/AKT signaling. Oncogene 29:139-49 (2010) doi:10.1038/onc.2009.317
- Glunde K et al. MRS and MRSI guidance in molecular medicine: targeting and monitoring of choline and glucose metabolism in cancer. NMR Biomed 24:673-90 (2011) doi:10.1002/nbm.1751
- Scott SA et al. Design of isoform-selective phospholipase D inhibitors that modulate cancer cell invasiveness. Nat Chem Biol 5:108-17 (2009) doi:10.1038/nchembio.140
- Foster DA and Xu L. Phospholipase D in cell proliferation and cancer. Mol Cancer Res 1:789-800 (2003)
- Zhou H and Huang S. mTOR signaling in cancer cell motility and tumor metastasis. Crit Rev Eukaryot Gene Expr 20:1-16 (2010) doi:10.1615/critreveukargeneexpr.v20.i1.10
